RAD55 (SGD:S000002483)
GO-CAM causal activity model. Organism: Saccharomyces cerevisiae S288C.

Annotated activities:
- RAD55 has ATP-dependent activity, acting on DNA [sequence similarity: PMID 8181742]
- RAD55 acts in DNA recombinase assembly [mutant phenotype: PMID 11459983]
- RAD55 acts in heteroduplex formation [direct assay: PMID 9159392]
- RAD55 acts in meiotic DNA recombinase assembly [mutant phenotype: PMID 9679065]
Other statements:
- RAD55 (part of Rad51C-XRCC3 complex) [direct assay: PMID 9159392]